sal-like protein
KEGG ortholog K19871
Symbol: SALL

## Diseases
- Townes-Brocks syndrome (H00573)
- Duane-radial ray syndrome (H00634)
- Ocular coloboma (H01114)
- IVIC syndrome (H02283)

## Functional classification
- KEGG Orthology (KO) > Brite Hierarchies > Protein families: genetic information processing > Transcription factors
- KEGG Orthology (KO) > Brite Hierarchies > Protein families: genetic information processing > Chromosome and associated proteins
- Transcription factors > Eukaryotic type > Zinc finger > Cys2His2 others
- Chromosome and associated proteins > Eukaryotic type > Heterochromatin formation proteins > Other heterochromatin formation proteins

## Genes in model organisms
- Homo sapiens (human): SALL3, SALL4, SALL2, SALL1
- Mus musculus (house mouse): Sall3, Sall2, Sall1, Sall4
- Drosophila melanogaster (fruit fly): salr, salm
- Caenorhabditis elegans (nematode): sem-4
- Rattus norvegicus (rat): Sall2, Sall1, Sall3, Sall4
- Danio rerio (zebrafish): sall1a, sall3a, sall3b, sall4

## References
- Netzer C et al. SALL1, the gene mutated in Townes-Brocks syndrome, encodes a transcriptional repressor which interacts with TRF1/PIN2 and localizes to pericentromeric heterochromatin. Hum Mol Genet 10:3017-24 (2001) doi:10.1093/hmg/10.26.3017
- Sato A et al. Sall1, a causative gene for Townes-Brocks syndrome, enhances the canonical Wnt signaling by localizing to heterochromatin. Biochem Biophys Res Commun 319:103-13 (2004) doi:10.1016/j.bbrc.2004.04.156
